Carbofuran degradation pathway (EAWAG Biocatalysis/Biodegradation Database)

Carbofuran is a common agricultural pesticide belonging to the N-methylcarbamate family. It is used to control soil dwelling and leaf feeding insects. It has a high mammalian toxicity due to acetylcholinesterase inhibition. The oral LD50 value of carbofuran in mice and other animals has been reported to vary from 2 to 9 mg/kg bodyweight. Since it is water soluble and mobile in soil environments, it is very likely to contaminate lakes and ground water, so a major exposure to it is by drinking contaminated water. Because of this, it is important to find out ways to biodegrade it.
Sphingomonas sp. strain SB5, can degrade carbofuran into carbofuran-7-phenol and methylamine, hydrolyze carbofuran-7-phenol to 3-(2-hydroxy-2-methylpropyl)benzene-1,2-diol (DP-1), and then degrade DP-1 into a red metabolite (DP-2). More study is needed to identify this red metabolite (Kim et al., 2004). Pseudomonas sp. 50432 is capable of hydroxylating carbofuran at the 4-position; further metabolites are unknown (Chaudhry et al., 2002). Carbofuran may also be hydroxylated at the 5 position by Novosphingobium sp. FND-3 and Rhodococcus TEI (Yan et al., 2006). Fungal degradation of carbofuran may occur via hydroxylation at the three position and oxidation to 3-ketocarbofuran (Salama et al., 1998).
Organisms known to start this pathway: Aspergillus niger; Fusarium graminearum; Novosphingobium sp. FND-3; Pseudomonas sp. 50432; Rhodococcus TEI; Sphingomonas sp..

Reactions in order from the starting compound:
1. carbofuran hydrolase (EC 3.1.1.-): Carbofuran + H2O  + NADPH + H+ => Carbofuran-7-phenol + Methylamine + CO2 + NADP+; rule bt0389: Phenylcarbamate derivative to Phenol derivative + Amine; reference: Kim IS, Ryu JY, Hur HG, Gu MB, Kim SD, Shim JH. J Agric Food Chem (2004) 52(8): 2309-14.
2. carbofuran hydroxylase (EC 1.14.-.-): Carbofuran + O2 + 2H+ + 2e- => 4-Hydroxycarbofuran + H2O; reference: Chaudhry GR, Mateen A, Kaskar B, Sardessai M, Bloda M, Bhatti AR, Walia SK. FEMS Microbiol Lett (2002) 214(2): 171-6.
3. carbofuran furanhydrolase (EC 3.3.2.-): Carbofuran + H2O => 2-Hydroxy-3-(3-methylpropan-2-ol) benzene-N-methylcarbamate; rule bt0158: Aromatic ether to Aromatic alcohol + Alcohol; reference: Yan QX, Hong Q, Han P, Dong XJ, Shen YJ, Li SP. FEMS Microbiol Lett (2007) 271(2): 207-13.
4. carbofuran 3-hydroxylase (EC 1.14.-.-): Carbofuran + O2 + 2H+ + 2e- => 3-Hydroxycarbofuran + H2O; reference: Salama AK. J Environ Sci Health B (1998) 33(3): 253-66.
5. carbofuran 5-hydroxylase (EC 1.14.-.-): Carbofuran + O2 + 2H+ + 2e- => 5-Hydroxycarbofuran + H2O; reference: Yan QX, Hong Q, Han P, Dong XJ, Shen YJ, Li SP. FEMS Microbiol Lett (2007) 271(2): 207-13.
6. carbofuran-7-phenol hydrolase (EC 3.3.2.-): Carbofuran-7-phenol + H2O => 3-(2-Hydroxy-2-methylpropyl)benzene-1,2-diol; rule bt0158: Aromatic ether to Aromatic alcohol + Alcohol; reference: Kim IS, Ryu JY, Hur HG, Gu MB, Kim SD, Shim JH. J Agric Food Chem (2004) 52(8): 2309-14.
7. no enzyme named: 4-Hydroxycarbofuran => Carbon Dioxide; reference: Chaudhry GR, Mateen A, Kaskar B, Sardessai M, Bloda M, Bhatti AR, Walia SK. FEMS Microbiol Lett (2002) 214(2): 171-6.
8. 2-hydroxy-3-(3-methylpropan-2-ol) benzene-N-methylcarbamate hydrolase (EC 3.1.1.-): 2-Hydroxy-3-(3-methylpropan-2-ol) benzene-N-methylcarbamate + H2O => Methylamine + 3-(2-Hydroxy-2-methylpropyl)benzene-1,2-diol + CO2; reference: Yan QX, Hong Q, Han P, Dong XJ, Shen YJ, Li SP. FEMS Microbiol Lett (2007) 271(2): 207-13.
9. 3-hydroxycarbofuran dehydrogenase (EC 1.1.-.-): 3-Hydroxycarbofuran => 3-Ketocarbofuran + 2H+ + 2e-; reference: Salama AK. J Environ Sci Health B (1998) 33(3): 253-66.

Text map:
                                           Graphical map (9k)                            |                Graphical map (5k)

                  Carbofuran                   Carbofuran               Carbofuran               Carbofuran                Carbofuran
          Novosphingobium sp. FND-3         Sphingomonas sp.      Pseudomonas sp. 50432      Aspergillus niger     Novosphingobium sp. FND-3
                      |                Novosphingobium sp. FND-3            |               Fusarium graminearum        Rhodococcus TEI
                      |                  Pseudomonas sp. 50432              |                        |                         |
           carbofuran |                            |                        |                        |                         |
       furanhydrolase |                            | carbofuran             | carbofuran             | carbofuran              | carbofuran
                      |                            | hydrolase              | hydroxylase            | 3-hydroxylase           | 5-hydroxylase
                      v                            |                        |                        |                         |
                 2-Hydroxy-3-                      v                        v                        v                         v
            (3-methylpropan-2-ol)    Carbofuran-   +    Methylamine    4-Hydroxy-                3-Hydroxy-                5-Hydroxy-
               benzene-N-methyl-      7-phenol               |         carbofuran                carbofuran                carbofuran
                  carbamate              |                   |              |                        |
                      |                  | carbofuran-       |              |                        |
         2-hydroxy-3- |                  | 7-phenol          |              v A                      | 3-hydroxycarbofuran
(3-methylpropan-2-ol) |                  | hyrolase          |              |                        | dehydrogenase
    benzene-N-methyl- |                  |                   v              |                        |
            carbamate |                  v                 to the           v                        v
            hydrolase |             3-(2-hydroxy-        Glyphosate        CO2                3-Ketocarbofuran
                      +----------> 2-methylpropyl)        Pathway
                      |           benzene-1,2-diol
                      |
                      |
                      v
                 Methylamine
                      |
                      |
                      |
                      v
                    to the
                  Glyphosate
                   Pathway